SynGO synapse annotation of Epha4
GO-CAM causal activity model. Organism: Mus musculus.
Rationale: Areas of interest: latero-ventral hippocampus (CA1 radiatum and CA3 lucidum-radiatum), the deep layers (V-VI) of the primary motor cortex Using electron micrographs, EphA4 was detected with anti-EphA4 immunoperoxidase labeling in the adult mouse hippocampus within axon terminals and dendritic spines. Some dendritic shafts were occasionally labeled in the mouse hippocampus. No immunoperoxidase staining was found in EphA4 KO mice. Using pre-embedding immunogold labeling in electron micrographs of CA1, anti-EphA4 silver-intensified immunogold particles (SIGPs) were significantly concentrated in axon terminals (plasma membrane and vesicles). Fig 2. In Western Blots of postsynaptic densities from purified synaptosomes, EphA4 is detected in TritonX-100 and in Sarcosyl extractions enriched for PSD95. Fig 4. EphA4 is preferentially detected in axon terminals and dendritic spines in area CA3 of hippocampus, using immunoperoxidase staining in EM. Fig 5 and quantification in Fig 6. EphA4 is detected in spines in area CA1 and CA3 of hippocampus, and motor cortex, using pre-embedding immunogold labeling in EM. Fig 7 and quantification in Fig 8. At the organelle level using pre-embedding immunogold labeling in EM, EphA4 is mostly detected: at plasma membrane and 'other' (core of the profiles but not clearly attributable to specific organelles) of spines in area CA1 and CA3 of hippocampus, and at motor cortex. 2017/6/2017 Pim - "integral component .." inferred from transmembrane topology of EphB2.. Experimental description: The electron microscopic analysis was carried out on brain tissue from one EphA4 KO (EphA4-/-), one wild-type littermate (EphA4+/+) (Dottori et al. 1998) and 4 C57BL/6 adult male mice.

Annotated activities:
1. activity of Epha4 [cell fractionation, electron microscopy, immunodetection assay, qualitative western immunoblotting: PMID 18410519]
   occurs in: postsynaptic membrane (part of Schaffer collateral - CA1 synapse) [PMID 18410519]

2. activity of Epha4 [cell fractionation, electron microscopy, immunodetection assay, qualitative western immunoblotting: PMID 18410519]
   occurs in: postsynaptic membrane (part of glutamatergic synapse (part of hippocampal formation)) [PMID 18410519]

3. activity of Epha4 [cell fractionation, electron microscopy, immunodetection assay, qualitative western immunoblotting: PMID 18410519]
   occurs in: postsynaptic membrane (part of glutamatergic synapse (part of dorsal plus ventral thalamus)) [PMID 18410519]

4. activity of Epha4 [cell fractionation, electron microscopy, immunodetection assay, qualitative western immunoblotting: PMID 18410519]
   occurs in: postsynaptic membrane (part of glutamatergic synapse (part of neocortex)) [PMID 18410519]

Gene products: Epha4